# The Macrocyclic Solid Nanochannel (MS-NC) Family (TC 1.D.205)

Transporter Classification Database family. Class 1: Channels/Pores; subclass 1.D: Non-Ribosomally Synthesized Channels.

The Macrocyclic Solid Nanochannel (MS-NC) Family Numerous solid nanochannels have controllable chemical properties on surfaces and superior mechanical properties. Surface functionalization has been confirmed to be vital to determine the properties of solid nanochannels. Macrocyclic hosts (e.g., the crown ethers, cyclodextrins, calix[n]arenes, cucurbit[n]urils, pillar[n]arenes, and trianglamine) can be tailored to the interior surface of the nanochannels with specific performance of stimuli response and separation. Macrocycles have good reversibility and high selectivity toward specific ions or molecules, promoting functionalies of solid nanochannels. Hence, the combination of macrocyclic hosts and solid nanochannels is conducive to taking both advantages and achieving applications in functional nanochannels (e.g., membranes separations, biosensors, and "smart" devices). Chen et al. 2023 have reviewed the most recent advances in nanochannel membranes decorated by macrocyclic host-guest chemistry. A variety of macrocyclic hosts-based responsive nanochannels are organized (e.g., the physical stimuli and specific molecules or ions stimuli), and nanochannels are separated (e.g., water purifications, enantimerseparations, and organic solvent nanofiltration), respectively.